Reaction: Acetyl-CoA + N6,N6,O-Trimethylpuromycin-5'-phosphate <-> Coenzyme A + N-Acetyl-N6,N6,O-tridemethylpuromycin-5'-phosphate (SABIO-RK)